Pathway figure: Early Growth Response Family Members 1–4 in Prognostic Value of Breast Cancer
Paper: The Role of Early Growth Response Family Members 1–4 in Prognostic Value of Breast Cancer. Leiyu Hao, et al. Front Genet. 2021;12:680132. PMC8220134, F6
Possible Homo sapiens genes, matched automatically to the figure's text: HOXB2, EGR4, ABCB1, NFATC3, NAB1, JUNB, FOS, EGR3, IER2, NFATC2, CD69, CEBPB, SYN1, EGR2, EGR1, NFATC1, NR4A1, NAB2, GDF15, PARP14, FCER2, LHB

Caption: Protein-protein interaction (PPI), Gene Ontology (GO) enrichment, and Kyoto Encyclopedia of Genes and Genomes (KEGG) pathway analyses of EGRs. (A) The PPI networks of EGR family. Node, proteins; line, predicted interactions. (B) GO enrichment and KEGG pathway analyses of EGRs and their interacted protein via DAVID. GO enrichment included cellular component, biological process, and molecular function.
